Curated chemical-gene interactions, Comparative Toxicogenomics Database
Organism: Mus musculus

Effects on cell and tissue processes:
- the compound inhibits the reaction [Oxygen deficiency results in increased negative regulation of ATP biosynthetic process], in Myocytes, Cardiac, Cell Line (PMID 28942281)
- the compound inhibits the reaction [Oxygen deficiency results in increased negative regulation of ATP biosynthetic process], in Myocytes, Cardiac, Cells, Cultured (PMID 28942281)

Compound: nifuroxazide (MeSH C013150)
